Fcgr1 (MGI:MGI:95498)
GO-CAM causal activity model. Organism: Mus musculus.

Annotated activities:
- Fcgr1 has IgG binding [direct assay: PMID 9551950]
- Fcgr1 has IgG receptor activity [mutant phenotype: PMID 11911824]
- Fcgr1 acts causally upstream of or within response to bacterium [mutant phenotype: PMID 16836651]
- Fcgr1 acts causally upstream of or within defense response to bacterium [mutant phenotype: PMID 11911824]
- Fcgr1 acts causally upstream of or within phagocytosis, recognition [mutant phenotype: PMID 11911823]
- Fcgr1 acts causally upstream of or within positive regulation of type III hypersensitivity [mutant phenotype: PMID 11911823]
- Fcgr1 acts causally upstream of or within cell surface receptor signaling pathway [mutant phenotype: PMID 11911823]
- Fcgr1 acts causally upstream of or within regulation of immune response [mutant phenotype: PMID 11911824]
- Fcgr1 acts causally upstream of or within antigen processing and presentation of exogenous peptide antigen via MHC class I [mutant phenotype: PMID 11911824]
- Fcgr1 acts causally upstream of or within antibody-dependent cellular cytotoxicity [mutant phenotype: PMID 11911824]
- Fcgr1 acts causally upstream of or within receptor-mediated endocytosis [mutant phenotype: PMID 11911823]
- Fcgr1 acts causally upstream of or within positive regulation of phagocytosis [mutant phenotype: PMID 9551950]
- Fcgr1 acts causally upstream of or within antigen processing and presentation of exogenous antigen [mutant phenotype: PMID 11911823]
- Fcgr1 acts causally upstream of or within positive regulation of type IIa hypersensitivity [mutant phenotype: PMID 11911824]
- Fcgr1 acts causally upstream of or within phagocytosis, engulfment [mutant phenotype: PMID 9551950]
Other statements:
- Fcgr1 (located in external side of plasma membrane) [direct assay: PMID 11911823]